benzoylcarbonyl-valyl-aspartyl-valyl-alanyl-aspartyl-fluoromethyl ketone
organism not stated, Comparative Toxicogenomics Database, MeSH C427308

Benzoylcarbonyl-valyl-aspartyl-valyl-alanyl-aspartyl-fluoromethyl ketone results in decreased activity of protein:
- CASP2 (PMID 14732211)
